Elesclomol: a bis(thiohydrazide) amide compound that binds copper in a 1:1 ratio
Repurposing elesclomol, an investigational drug for the treatment of copper metabolism disorders. Vishal M. Gohil. Expert Opin Investig Drugs. ;30(1):1-4. PMC7855837, F1

Elesclomol (ES) binds copper (Cu2+) in the extracellular environment and transports it to the mitochondrial matrix. ES-Cu(II) complex is then reduced to ES and Cu(I) in the mitochondrial matrix in a reaction likely catalyzed by ferredoxin 1 (FDX1). The copper(I) thus released can generate reactive oxygen species (ROS). This copper(I) has been shown to be bioavailable for the metalation of cytochrome c oxidase (CcO) (solid arrow) and is also likely to be delivered to other subcellular compartments (dotted arrows), where it can be used for the maturation of cuproenzymes, including superoxide dismutase 1 (SOD1) in the mitochondria and cytosol and lysyl oxidase (LOX), dopamine β-hydroxylase (DBH), ceruloplasmin, peptidylglycine α-amidating mono oxygenase (PAM), and tyrosinase in the secretory pathway.

Candidate Homo sapiens genes, from OCR of the figure and alias matching: FDX1, SOD1, LOX, DBH, PAM
Candidate Mus musculus genes, from OCR of the figure and alias matching: Fdx1, Sod1, Lox, Dbh, Pam
